Reaction: Periplasmic O antigen group O:13 repeat unit on undecaprenyl diphosphate carrier [side 1] = Periplasmic O antigen group O:13 repeat unit on undecaprenyl diphosphate carrier [side 2]
Mass and charge balanced. Transport between compartments.
Compounds:
- Periplasmic O antigen group O:13 repeat unit on undecaprenyl diphosphate carrier (MNXM1094398; biggM:udcpdpglcnac_a1_3_galnac_b1_3_gal_a1_2_fuc)

The same reaction in each source database:
- BiGG: Periplasmic O antigen group O:13 repeat unit on undecaprenyl diphosphate carrier [periplasm] = Periplasmic O antigen group O:13 repeat unit on undecaprenyl diphosphate carrier [cytosol]

Names: O antigen group O:13 flippase

Source identifiers: BiGG OA13F
MetaNetX MNXR159835
